PIK3CD (Homo sapiens): relations recorded in Comparative Toxicogenomics Database
This database curates links between chemicals and genes. Its gene-to-gene pairs are inferred by rule, often only because both genes are linked to the same chemical, so the cited papers may not show a direct effect.

PIK3CD has its expression controlled by TGFB1 [PMID 30165855].
PIK3CD is affected by (-)-epigallocatechin 3-gallate [PMID 22079256]; 17beta-estradiol [PMID 30165855]; 4,4'-sulfonyldiphenol [PMID 31601247]; 5-aza-2'-deoxycytidine [PMID 17940511]; Aflatoxin B2 alpha [PMID 30157460]; Arsenic [PMID 19945496]; Copper [PMID 30911355]; N(alpha)-methyl-L-tryptophan [PMID 31054353]; N-nitrosodimethylamine [PMID 17547211]; S-(1,2-dichlorovinyl)-L-cysteine [PMID 35811015]; Selenium [PMID 19244175]; Tylophorine [PMID 19284764]; Vitamin E [PMID 19244175]; Yessotoxin [PMID 30679557]; ZSTK-474 [PMID 21882832]; aflatoxin B1 [PMID 30157460]; all-trans-retinoic acid [PMID 15498508, 33167477]; atrazine [PMID 22378314]; benzo[a]pyrene [PMID 20064835, 20106945, 21569818, 21839799, 22228805, 27901495 and 2 more]; benzo[e]pyrene [PMID 30157460]; bisphenol A [PMID 31601247]; cannabidiol [PMID 30096889, 31801206, 32992648]; carbamazepine [PMID 24752500]; celastrol [PMID 17010675]; chelator [PMID 30911355].
PIK3CD is affected by cisplatin [PMID 27594783]; cobalt dichloride [PMID 26314263]; copper(II) sulfate [PMID 19549813]; crocidolite asbestos [PMID 25757056]; diclofenac [PMID 24752500]; dicrotophos [PMID 28302478]; dioxygen [PMID 32992648]; entinostat [PMID 27188386]; ethyl methanesulfonate [PMID 23649840]; fonofos [PMID 22847954]; gedunin [PMID 17010675]; lipopolysaccharide [PMID 35811015]; methapyrilene [PMID 30157460]; methyl methanesulfonate [PMID 23649840]; methylarsonous acid [PMID 19945496]; nickel atom [PMID 25583101]; obeticholic acid [PMID 27939613]; ochratoxin A [PMID 26314263]; ozone [PMID 32992648]; parathion [PMID 22847954]; phenol [PMID 17547211]; potassium chromate [PMID 22079256]; sodium arsenite [PMID 28589171, 29301061]; sulforaphane [PMID 31838189]; sunitinib [PMID 31533062].
PIK3CD is affected by tamibarotene [PMID 15498508]; terbufos [PMID 22847954]; trichostatin A [PMID 17940511, 28542535]; valproic acid [PMID 19101580, 25979313, 29154799].